1,6-anhydro-N-acetylmuramyl-L-alanine amidase AmpD (ampD, b0110, UniProt P13016); also called N-acetylmuramoyl-L-alanine amidase

Organism: Escherichia coli K-12 MG1655
EC: 3.5.1.28
Location: Cytoplasm
General function: Involved in N-acetylmuramoyl-L-alanine amidase activity
Specific function: Involved in both cell wall peptidoglycans recycling and beta-lactamase induction. Specifically cleaves the amide bond between the lactyl group of N-acetylmuramic acid and the alpha- amino group of the L-alanine in degradation products containing an anhydro N-acetylmuramyl moiety

Pathways:
1,6-anhydro-N-acetylmuramic acid recycling (PW002064)

Reactions:
GlcNAc-1,6-anhMurNAc-L-Ala-?-D-Glu-DAP-D-Ala + Water => N-acetyl-β-D-glucosamine(anhydrous)-N-acetylmuramate + L-Ala-gamma-D-Glu-DAP-D-Ala

Metabolites:
1,6-Anhydro-N-acetylmuramate; 1,6-Anhydrous-N-Acetylmuramyl-tetrapeptide; 1,6-Anhydrous-N-Acetylmuramyl-tripeptide; L-alanine-D-glutamate-meso-2,6-diaminoheptanedioate; L-Alanine-D-glutamate-meso-2,6-diaminoheptanedioate-D-alanine; N-Acetyl-D-glucosamine(anhydrous)N-Acetylmuramic acid; N-Acetyl-D-glucosamine(anhydrous)N-Acetylmuramyl-tetrapeptide; N-Acetyl-D-glucosamine(anhydrous)N-Acetylmuramyl-tripeptide; Water

Gene Ontology:
Function: catalytic activity; hydrolase activity; hydrolase activity, acting on carbon-nitrogen (but not peptide) bonds; hydrolase activity, acting on carbon-nitrogen (but not peptide) bonds, in linear amides; N-acetylmuramoyl-L-alanine amidase activity
Process: aminoglycan metabolic process; carbohydrate metabolic process; glycosaminoglycan metabolic process; metabolic process; peptidoglycan catabolic process; peptidoglycan metabolic process; polysaccharide metabolic process; primary metabolic process

References:
PMID 9278503, PMID 16738553, PMID 2607970, PMID 2691840, PMID 7959070